cholesterol biosynthesis I (MetaCyc pathway; reactions matched in BKMS-react)

1. 4,4-dimethyl-5alpha-cholesta-8,24-dien-3beta-ol + NADP+ = 4,4-dimethyl-5alpha-cholesta-8,14,24-trien-3beta-ol + NADPH + H+
   enzyme: DELTA14-sterol reductase (EC 1.3.1.70) [Homo sapiens TM7SF2, LBR; Mus musculus Tm7sf2, Lbr; Saccharomyces cerevisiae S288C ERG24; Arabidopsis thaliana FK]
   note: This enzyme acts on a range of steroids with a 14(15)-double bond.; natural substrates
   ids: KEGG R05639; MetaCyc RXN66-306; BRENDA BR29447
2. 5alpha-cholest-7-en-3beta-ol + NADP+ = 5alpha-cholesta-7,24-dien-3beta-ol + NADPH + H+
   enzyme: DELTA24-sterol reductase (EC 1.3.1.72) [Homo sapiens DHCR24; Mus musculus Dhcr24; Arabidopsis thaliana DIM]
   note: natural substrates
   ids: KEGG R05703; MetaCyc RXN66-321; BRENDA BR29448
3. 5alpha-cholest-7-en-3beta-ol + 2 ferrocytochrome b5 + O2 + 2 H+ = cholesta-5,7-dien-3beta-ol + 2 ferricytochrome b5 + 2 H2O
   enzyme: DELTA7-sterol 5(6)-desaturase (EC 1.14.19.20) [Homo sapiens SC5D; Mus musculus Sc5d; Saccharomyces cerevisiae S288C ERG3; Arabidopsis thaliana STE1, HDF7]
   note: natural substrates
   ids: KEGG R07215; MetaCyc 1.14.21.6-RXN; SABIO-RK 14442; BRENDA BS258666,BS432737
4. cholesterol + NADP+ = cholesta-5,7-dien-3beta-ol + NADPH + H+
   enzyme: 7-dehydrocholesterol reductase (EC 1.3.1.21) [Homo sapiens DHCR7; Mus musculus Dhcr7; Arabidopsis thaliana DWF5]
   note: natural substrates
   ids: KEGG R01456; MetaCyc RXN66-323; SABIO-RK 1634; BRENDA BR33764
5. 5alpha-cholesta-8,24-dien-3beta-ol = 5alpha-cholesta-7,24-dien-3beta-ol
   enzyme: cholestenol DELTA-isomerase (EC 5.3.3.5) [Homo sapiens EBP; Mus musculus Ebp; Arabidopsis thaliana At1g20050]
   note: natural substrates
   ids: KEGG R04804; MetaCyc RXN66-320; SABIO-RK 4455; BRENDA BS399747
6. 4alpha-carboxy-4beta-methyl-5alpha-cholesta-8,24-dien-3beta-ol + NADP+ = 3-dehydro-4-methylzymosterol + NADPH + CO2
   enzyme: 3beta-hydroxysteroid-4alpha-carboxylate 3-dehydrogenase (decarboxylating) (EC 1.1.1.170) [Homo sapiens NSDHL; Mus musculus Nsdhl; Saccharomyces cerevisiae S288C ERG26; Arabidopsis thaliana 3BETAHSD/D3]
   note: natural substrates
   ids: KEGG R07494; MetaCyc RXN66-313; BRENDA BS422640
7. 4alpha-carboxy-4beta-methyl-5alpha-cholesta-8,24-dien-3beta-ol + NAD+ = 3-dehydro-4-methylzymosterol + NADH + CO2
   enzyme: 3beta-hydroxysteroid-4alpha-carboxylate 3-dehydrogenase (decarboxylating) (EC 1.1.1.170) [Homo sapiens NSDHL; Mus musculus Nsdhl; Saccharomyces cerevisiae S288C ERG26; Arabidopsis thaliana 3BETAHSD/D3]
   note: natural substrates
   ids: MetaCyc RXN66-313_WOP
8. 4alpha-carboxy-5alpha-cholesta-8,24-dien-3beta-ol + NADP+ = 5alpha-cholesta-8,24-dien-3-one + NADPH + CO2
   enzyme: 3beta-hydroxysteroid-4alpha-carboxylate 3-dehydrogenase (decarboxylating) (EC 1.1.1.170) [Homo sapiens NSDHL; Mus musculus Nsdhl; Saccharomyces cerevisiae S288C ERG26; Arabidopsis thaliana 3BETAHSD/D3]
   note: natural substrates
   ids: MetaCyc RXN66-318; BRENDA BS422642
9. 4alpha-carboxy-5alpha-cholesta-8,24-dien-3beta-ol + NAD+ = zymosterone + NADH + CO2
   enzyme: 3beta-hydroxysteroid-4alpha-carboxylate 3-dehydrogenase (decarboxylating) (EC 1.1.1.170) [Homo sapiens NSDHL; Mus musculus Nsdhl; Saccharomyces cerevisiae S288C ERG26; Arabidopsis thaliana 3BETAHSD/D3]
   note: natural substrates
   ids: MetaCyc RXN66-318_WOP
10. 4alpha-methylzymosterol + NADP+ = 3-dehydro-4-methylzymosterol + NADPH + H+
   enzyme: 3beta-hydroxysteroid 3-dehydrogenase (EC 1.1.1.270) [Homo sapiens HSD3B1, AKR1C1, HSD17B7, DHRS11; Mus musculus Hsd3b1, Hsd3b4, Hsd3b5, Hsd17b7, Dhrs11; Saccharomyces cerevisiae S288C ERG27]
   note: natural substrates
   ids: KEGG R07495; MetaCyc RXN66-314; BRENDA BS422645
11. zymosterone + NADPH = zymosterol + NADP+
   enzyme: 3beta-hydroxysteroid 3-dehydrogenase (EC 1.1.1.270) [Homo sapiens HSD3B1, AKR1C1, HSD17B7, DHRS11; Mus musculus Hsd3b1, Hsd3b4, Hsd3b5, Hsd17b7, Dhrs11; Saccharomyces cerevisiae S288C ERG27]; 3(or 17)beta-hydroxysteroid dehydrogenase (EC 1.1.1.51) [Homo sapiens AKR1C1, AKR1C2, AKR1C4, HSD17B1; Mus musculus Hsd17b1]; 17beta-estradiol 17-dehydrogenase (EC 1.1.1.62) [Homo sapiens AKR1C1, AKR1C2, AKR1C3, AKR1C4, HSD17B11, HSD17B12, HSD17B13, HSD17B1, HSD17B2, HSD17B3, HSD17B7, HSD17B8; Mus musculus Hsd17b11, Hsd17b12, Hsd17b13, Hsd17b1, Hsd17b2, Hsd17b3, Hsd17b7, Hsd17b8, Dhrs11, Hsd17b6, Hsd17b10]
   note: natural substrates
   ids: MetaCyc RXN66-319; BRENDA BS374946
Gene names in square brackets are Swiss-Prot proteins with that EC number.